# (+)-pinoresinol hydroxylase
EC 1.17.9.2
Class: Oxidoreductases > Acting on CH or CH2 groups > With a copper protein as acceptor
Systematic name: (+)-pinoresinol:azurin oxidoreductase
Also called: pinoresinol alpha-hydroxylase; pinAB (gene names)

Reaction:
- (+)-pinoresinol + 2 oxidized azurin + H2O = (+)-6-hydroxypinoresinol + 2 reduced azurin + 2 H+

Reactions in KEGG:
- (+)-Pinoresinol + 2 Oxidized azurin + H2O <=> (+)-6-Hydroxypinoresinol + 2 Reduced azurin + 2 H+ (R12653)

Substrates:
- (+)-pinoresinol; oxidized azurin; H2O

Products:
- (+)-6-hydroxypinoresinol; reduced azurin; H+

Comment:
- Contains FAD. This enzyme, characterized from the bacterium Pseudomonas sp. SG-MS2, catalyses the incorporation of an oxygen atom originating from a water molecule into position C-6 of the lignan (+)-pinoresinol. The enzyme consists of a flavoprotein subunit and a c-type cytochrome subunit. Electrons that originate in the substrate are transferred via the FAD cofactor and the cytochrome subunit to the blue-copper protein azurin.

Orthologs:
- (+)-pinoresinol hydroxylase (pinB, K24453)
- (+)-pinoresinol hydroxylase (pinA, K24452)

History:
- EC 1.17.9.2 created 2020

References:
- Shettigar M et al. Oxidative Catabolism of (+)-Pinoresinol Is Initiated by an Unusual Flavocytochrome Encoded by Translationally Coupled Genes within a Cluster of (+)-Pinoresinol-Coinduced Genes in Pseudomonas sp. Strain SG-MS2. Appl Environ Microbiol 86:e00375-20 (2020) PMID:32198167
